ModelSEED biochemistry: compounds

5alpha,17alpha-Pregn-20-yn-17beta-ol (cpd11122): formula C21H32O, charge 0, mass 300.0; SMILES C#C[C@]1(O)CC[C@H]2[C@@H]3CC[C@H]4CCCC[C@]4(C)[C@H]3CC[C@@]21C; InChIKey DNZAUZMYWADSJC-OGNRNXDYSA-N; synonyms 17-Ethynyl-5alpha-androstan-17beta-ol; KEGG C15431
Flurogestone acetate (cpd11123): formula C23H31FO5, charge 0, mass 406.0; SMILES CC(=O)O[C@]1(C(C)=O)CC[C@H]2[C@@H]3CC=C4CC(=O)CC[C@]4(C)[C@@]3(F)[C@@H](O)C[C@@]21C; InChIKey APAWPXXVIXUKJK-FQJIPJFPSA-N; synonyms 9-Fluoro-11beta,17-dihydroxypregn-4-ene-3,20-dione 17-acetate; 9alpha-Fluoro-11-hydroxy,17alpha-acetoxyprogesterone; KEGG C15432
1-(6-Oxo-6H-dibenzo[b,d]pyran-3-yl)-1H-pyrrole-2,5-dione (cpd11124): formula C17H9NO4, charge 0, mass 291.0; SMILES O=C1C=CC(=O)N1c1ccc2c(c1)oc(=O)c1ccccc12; InChIKey PMLCEENQQZJEMR-UHFFFAOYSA-N; KEGG C15433
11beta-Hydroxy-12alpha-methyltestosterone (cpd11125): formula C20H30O3, charge 0, mass 318.0; SMILES C[C@H]1[C@H](O)[C@H]2[C@@H](CC=C3CC(=O)CC[C@@]32C)[C@@H]2CC[C@H](O)[C@@]12C; InChIKey UNJZDZVQKJGQAI-ZNNJTFIOSA-N; synonyms 11beta,17beta-Dihydroxy-12alpha-methylandrost-4-en-3-one; KEGG C15434
Fenbutatin oxide (cpd11126): formula C60H78OSn2, charge 0, mass 1052.0; SMILES CC(C)([CH2][Sn]([CH2]C(C)(C)c1ccccc1)([CH2]C(C)(C)c1ccccc1)[O][Sn]([CH2]C(C)(C)c1ccccc1)([CH2]C(C)(C)c1ccccc1)[CH2]C(C)(C)c1ccccc1)c1ccccc1; InChIKey HOXINJBQVZWYGZ-UHFFFAOYSA-N; synonyms Bis[tris(2-methyl-2-phenylpropyl)tin]oxide; KEGG C15435
Didecyldimethylammonium chloride (cpd11127): formula C22H48ClN, charge 0, mass 35.0; SMILES CCCCCCCCCC[N+](C)(C)CCCCCCCCCC.[Cl-]; InChIKey RUPBZQFQVRMKDG-UHFFFAOYSA-M; synonyms N-Decyl-N,N-dimethyl-1-decanaminium chloride; KEGG C15436
1,3,5-Triphenylcyclohexane (cpd11128): formula C24H24, charge 0, mass 312.0; SMILES c1ccc(C2CC(c3ccccc3)CC(c3ccccc3)C2)cc1; InChIKey YVPJVAWPIRGOJN-UHFFFAOYSA-N; KEGG C15437
beta-Butoxyethyl phthalate (cpd11129): formula C20H30O6, charge 0, mass 366.0; SMILES CCCCOCCOC(=O)c1ccccc1C(=O)OCCOCCCC; InChIKey CMCJNODIWQEOAI-UHFFFAOYSA-N; synonyms Bis(2-butoxyethyl)phthalate; KEGG C15438
Phenyl-P (cpd11130): formula C12H14O6P, charge -1, mass 285.0; SMILES C=C(C)C(=O)OCCOP(=O)([O-])Oc1ccccc1; InChIKey LYRWNAXKUQELGU-UHFFFAOYSA-M; synonyms 2-Methacryloyloxyethyl phenyl phosphate; KEGG C15439
Estra-1,3,5(10)-triene-3,6beta,17beta-triol triacetate (cpd11131): formula C24H30O6, charge 0, mass 414.0; SMILES CC(=O)Oc1ccc2c(c1)[C@H](OC(C)=O)C[C@@H]1[C@@H]2CC[C@]2(C)[C@@H](OC(C)=O)CC[C@@H]12; InChIKey LMXGPAGGDXVARU-LSLXWZMWSA-N; KEGG C15440
5-Androstene-3beta,16beta-diol (cpd11133): formula C19H30O2, charge 0, mass 290.0; SMILES C[C@]12CC[C@H]3[C@@H](CC=C4C[C@@H](O)CC[C@@]43C)[C@@H]1C[C@H](O)C2; InChIKey CVCDJRPXEWJAAY-DSEYRMEUSA-N; KEGG C15442
3-(Allyloxy)estra-1,3,5(10)-triene-16beta,17beta-diol (cpd11134): formula C21H28O3, charge 0, mass 328.0; SMILES C=CCOc1ccc2c(c1)CC[C@@H]1[C@@H]2CC[C@]2(C)[C@@H](O)[C@@H](O)C[C@@H]12; InChIKey GVKVGOGUDSJCLX-OFELHODLSA-N; synonyms 3-(2-Propenyloxy)estra-1,3,5(10)-triene-16beta,17beta-diol; KEGG C15443
11beta,17beta-Dihydroxy-9alpha-fluoro-17alpha-methyl-5beta- androstan-3-one (cpd11135): formula C20H31FO3, charge 0, mass 338.0; SMILES C[C@]1(O)CC[C@H]2[C@@H]3CC[C@@H]4CC(=O)CC[C@]4(C)[C@@]3(F)[C@@H](O)C[C@@]21C; InChIKey OFGHFEJLUUXXNZ-JBPADPLDSA-N; synonyms 11beta,17beta-Dihydroxy-9alpha-fluoro-17alpha-methyl-5beta-androstan-3-one; KEGG C15444
1'H-5alpha-Cholest-2-eno[3,2-b]indole (cpd11136): formula C33H49N, charge 0, mass 459.0; SMILES CC(C)CCC[C@@H](C)[C@H]1CC[C@H]2[C@@H]3CC[C@H]4Cc5[nH]c6ccccc6c5C[C@]4(C)[C@H]3CC[C@]12C; InChIKey UJPMSSIEJPGKGY-YHPMGPRQSA-N; KEGG C15445
6beta-Fluorotestosterone propionate (cpd11137): formula C22H31FO3, charge 0, mass 362.0; SMILES CCC(=O)O[C@H]1CC[C@H]2[C@@H]3C[C@@H](F)C4=CC(=O)CC[C@]4(C)[C@H]3CC[C@]12C; InChIKey GACKBTMUYYITHY-XMWFLPSHSA-N; synonyms 6beta-Fluoro-17beta-hydroxyandrost-4-en-3-one propionate; KEGG C15446
16alpha-Fluorotestosterone propionate (cpd11138): formula C22H31FO3, charge 0, mass 362.0; SMILES CCC(=O)O[C@H]1[C@H](F)C[C@H]2[C@@H]3CC=C4CC(=O)CC[C@]4(C)[C@H]3CC[C@@]21C; InChIKey WOHSUSHFQWYZRL-ZELOLHMESA-N; synonyms 16alpha-Fluoro-17beta-hydroxyandrost-4-en-3-one propionate; KEGG C15447
trans-1,2-Diphenylcyclobutane (cpd11139): formula C16H16, charge 0, mass 208.0; SMILES c1ccc([C@@H]2CC[C@H]2c2ccccc2)cc1; InChIKey AERGGMDNGDDGPI-HOTGVXAUSA-N; KEGG C15449
S 1033 (cpd11140): formula C20H33NaO4, charge 0, mass 23.0; SMILES CCCCCC/C=C/[C@@H]1[C@@H](C/C=C\CCCC(=O)[O-])[C@@H](O)C[C@H]1O.[Na+]; InChIKey WESGECMANBOOPN-CYMBGFKMSA-M; synonyms (5Z,9alpha,11alpha,13E)-9,11-Dihydroxyprosta-5,13-dien-1-oic acid monosodium salt; KEGG C15450
Hinokitiol glucoside (cpd11141): formula C16H22O7, charge 0, mass 326.0; SMILES CC(C)c1cccc(=O)c(O[C@@H]2O[C@H](CO)[C@@H](O)[C@H](O)[C@H]2O)c1; InChIKey IBEQWTPAYJQNDR-IBEHDNSVSA-N; synonyms beta-Thujaplicin 2-O-beta-D-glucoside; KEGG C15451
4,4'-Diaminostilbene dihydrochloride (cpd11142): formula C14H14Cl2N2, charge -2, mass 210.0; SMILES Nc1ccc(/C=C/c2ccc(N)cc2)cc1.[Cl-].[Cl-]; InChIKey QHDAFTKIEDDTPV-SEPHDYHBSA-L; KEGG C15452
Doisynoestrol (cpd11143): formula C19H21O3, charge -1, mass 297.0; SMILES CC[C@H]1c2ccc3cc(OC)ccc3c2CC[C@@]1(C)C(=O)[O-]; InChIKey HZZSXUIUESWVSS-PKOBYXMFSA-M; synonyms cis-1-Ethyl-1,2,3,4-tetrahydro-7-methoxy-2-methyl-2- phenanthrenecarboxylic acid; cis-1-Ethyl-1,2,3,4-tetrahydro-7-methoxy-2-methyl-2-phenanthrenecarboxylic acid; KEGG C15453
Hexestrol monomethyl ether (cpd11144): formula C19H24O2, charge 0, mass 284.0; SMILES CC[C@H](c1ccc(O)cc1)[C@@H](CC)c1ccc(OC)cc1; InChIKey ITRDPYNINWIWLM-MOPGFXCFSA-N; synonyms (R*,S*)-4-[1-Ethyl-2-(4-methoxyphenyl)butyl]phenol; KEGG C15454
11beta,13-Dihydroxy-3-oxo-13,17-secoandrosta-1,4-dien-17-oic acid, delta-lactone (cpd11146): formula C19H24O4, charge 0, mass 316.0; SMILES C[C@]12C=CC(=O)C=C1CC[C@@H]1[C@@H]2[C@@H](O)C[C@]2(C)OC(=O)CC[C@@H]12; InChIKey HRUQCNZVKJAMRO-KCZNZURUSA-N; KEGG C15456
trans-4-Methoxy-4'-nitrostilbene oxide (cpd11147): formula C15H13NO4, charge 0, mass 271.0; SMILES COc1ccc([C@@H]2O[C@H]2c2ccc([N+](=O)[O-])cc2)cc1; InChIKey CTPLJPLKYKCNAY-GJZGRUSLSA-N; synonyms trans-2-(4-Methoxyphenyl)-3-(4-nitrophenyl)oxirane; KEGG C15457
(alphaS,betaS)-alpha-Ethyl-alpha-(4-methoxyphenyl)-beta-phenyl-2- pyridineethanol (cpd11148): formula C22H23NO2, charge 0, mass 333.0; SMILES CCC(O)(c1ccc(OC)cc1)[C@@H](c1ccccc1)c1ccccn1; InChIKey AAIGFEFEYXEACA-FCHUYYIVSA-N; synonyms (alphaS,betaS)-alpha-Ethyl-alpha-(4-methoxyphenyl)-beta-phenyl-2-pyridineethanol; KEGG C15458
13-Hydroxy-2-(hydroxymethylene)-3-oxo-13,17-seco-5alpha-androstan- 17-oic acid, delta-lactone (cpd11149): formula C20H28O4, charge 0, mass 332.0; SMILES C[C@]12C/C(=C/O)C(=O)C[C@@H]1CC[C@@H]1[C@@H]2CC[C@]2(C)OC(=O)CC[C@@H]12; InChIKey IAEXPESVUCYINT-AIRXXWQKSA-N; synonyms 13-Hydroxy-2-(hydroxymethylene)-3-oxo-13,17-seco-5alpha-androstan-17-oic acid, delta-lactone; KEGG C15459
17beta-Hydroxy-17-methyl-5alpha-androst-9(11)-en-3-one (cpd11150): formula C20H30O2, charge 0, mass 302.0; SMILES C[C@]1(O)CC[C@H]2[C@@H]3CC[C@H]4CC(=O)CC[C@]4(C)C3=CC[C@@]21C; InChIKey XYSMGHMDSVPTRB-JXCDLVPQSA-N; KEGG C15460
17beta-Acetyl-1,2,3,4,6alpha,7alpha,10,12,13,14alpha,16,17- dodecahydro-3beta-hydroxy-10beta,13beta-dimethyl-5beta,8beta-etheno- 15H-cyclopenta[a]phenanthrene-6,7-dicarboxylic anhydride acetate (cpd11151): formula C27H31O6, charge -1, mass 452.0; SMILES CC(=O)OC1CCC2(C)C3=CCC4(C)C(C(C)=O)CCC4C34C=CC2(C1)c1c(O)oc([O-])c14; InChIKey PZMFANMBEGIYMP-UHFFFAOYSA-M; synonyms 17beta-Acetyl-1,2,3,4,6alpha,7alpha,10,12,13,14alpha,16,17-dodecahydro-3beta-hydroxy-10beta,13beta-dimethyl-5beta,8beta-etheno-15H-cyclopenta[a]phenanthrene-6,7-dicarboxylic anhydride acetate; KEGG C15461
cis-1,3,4,6,7,11b-Hexahydro-9-methoxy-2H-benzo[a]quinolizine-3- carboxylic acid (cpd11152): formula C15H19NO3, charge 0, mass 260.0; SMILES COc1ccc2c(c1)CC[NH+]1C[C@H](C(=O)[O-])CC[C@@H]21; InChIKey CMZIZIPSUFOSEU-RISCZKNCSA-N; synonyms cis-1,3,4,6,7,11b-Hexahydro-9-methoxy-2H-benzo[a]quinolizine-3-carboxylic acid; KEGG C15462
(R*,S*)-4-[1-Ethyl-2-(4-fluorophenyl)butyl]phenol (cpd11153): formula C18H21FO, charge 0, mass 272.0; SMILES CC[C@H](c1ccc(O)cc1)[C@@H](CC)c1ccc(F)cc1; InChIKey IPXYROUXWHVCDA-ZWKOTPCHSA-N; KEGG C15463
(+)-12-(2-Cyclopenten-1-yl)-2-dodecanone (cpd11154): formula C17H30O, charge 0, mass 250.0; SMILES CC(=O)CCCCCCCCCCC1C=CCC1; InChIKey AMSKYRSZBKQWMU-UHFFFAOYSA-N; KEGG C15464
6-Oxabicyclo[3.1.0]hexane-2-undecanoic acid methyl ester (cpd11155): formula C17H30O3, charge 0, mass 282.0; SMILES COC(=O)CCCCCCCCCCC1CCC2OC12; InChIKey JXXIAKRPDCYUOP-UHFFFAOYSA-N; KEGG C15465
N-(6-Oxo-6H-dibenzo[b,d]pyran-3-yl)maleamic acid (cpd11156): formula C17H10NO5, charge -1, mass 308.0; SMILES O=C([O-])/C=C\C(=O)Nc1ccc2c(c1)oc(=O)c1ccccc12; InChIKey HHGLRTMNBJCNJN-FPLPWBNLSA-M; KEGG C15466
6beta,17-Dihydroxy-3,5-cyclo-5alpha,17alpha-pregn-20-ene-21- carboxylic acid, gamma-lactone (cpd11157): formula C22H30O3, charge 0, mass 342.0; SMILES C[C@]12CC[C@H]3[C@@H](C[C@@H](O)C45CC4CC[C@]35C)[C@@H]1CC[C@@]21C=CC(=O)O1; InChIKey OUBYDRMNFCCAQT-CNGBPTJQSA-N; synonyms 6beta,17-Dihydroxy-3,5-cyclo-5alpha,17alpha-pregn-20-ene-21-carboxylic acid, gamma-lactone; KEGG C15467
3,5-Cyclo-5alpha,17alpha-pregn-20-yne-6beta,17-diol (cpd11158): formula C21H30O2, charge 0, mass 314.0; SMILES C#C[C@]1(O)CC[C@H]2[C@@H]3C[C@@H](O)C45CC4CC[C@]5(C)[C@H]3CC[C@@]21C; InChIKey WKAFEMWJRKMDQQ-QRNXFCNESA-N; KEGG C15468
Bismuth (cpd11159): formula H3Bi, charge 0, mass 209.0; SMILES [BiH3]; InChIKey BPBOBPIKWGUSQG-UHFFFAOYSA-N; KEGG C15471
Germanium (cpd11160): formula H4Ge, charge 0, mass 73.0; SMILES [GeH4]; InChIKey QUZPNFFHZPRKJD-UHFFFAOYSA-N; KEGG C15472
Lithium (cpd11161): formula HLi, charge 0, mass 7.0; SMILES [LiH]; InChIKey SIAPCJWMELPYOE-UHFFFAOYSA-N; KEGG C15473
Tropolone (cpd11162): formula C7H5O2, charge -1, mass 122.0; SMILES O=c1cccccc1[O-]; InChIKey MDYOLVRUBBJPFM-UHFFFAOYSA-M; synonyms Tropomyosins; KEGG C15474; MetaCyc CPD-7024
U 0521 (cpd11163): formula C10H12O3, charge 0, mass 180.0; SMILES CC(C)C(=O)c1ccc(O)c(O)c1; InChIKey VDQLKIBLTMPAHI-UHFFFAOYSA-N; KEGG C15475
Norselegiline (cpd11164): formula C12H16N, charge 1, mass 174.0; SMILES C#CC[NH2+][C@H](C)Cc1ccccc1; InChIKey UUFAJPMQSFXDFR-LLVKDONJSA-O; KEGG C15476
CGP 28014 (cpd11165): formula C12H20N3O, charge 1, mass 221.0; SMILES CCCN(/C=[NH+]/c1cccc(=O)[nH]1)CCC; InChIKey MEYPAYJYAZKERR-JLHYYAGUSA-O; KEGG C15477
D-Fucosamine (cpd11166): formula C6H14NO4, charge 1, mass 164.0; SMILES C[C@H]1OC(O)[C@H]([NH3+])[C@@H](O)[C@H]1O; InChIKey TVTGZVYLUHVBAJ-GASJEMHNSA-O; synonyms 2-Amino-2,6-dideoxy-D-galactose; KEGG C15478
D-Quinovosamine (cpd11167): formula C6H14NO4, charge 1, mass 164.0; SMILES C[C@H]1OC(O)[C@H]([NH3+])[C@@H](O)[C@@H]1O; InChIKey TVTGZVYLUHVBAJ-IVMDWMLBSA-O; synonyms 2-Amino-2,6-dideoxy-D-glucose; KEGG C15479
N-Acetyl-D-fucosamine (cpd11168): formula C8H15NO5, charge 0, mass 205.0; SMILES CC(=O)N[C@H]1C(O)O[C@H](C)[C@H](O)[C@@H]1O; InChIKey XOCCAGJZGBCJME-IANFNVNHSA-N; synonyms 2-Acetamido-2,6-dideoxy-D-galactose; KEGG C15480
N-Acetyl-D-quinovosamine (cpd11169): formula C8H15NO5, charge 0, mass 205.0; SMILES CC(=O)N[C@H]1C(O)O[C@H](C)[C@@H](O)[C@@H]1O; InChIKey XOCCAGJZGBCJME-ZQLGFOCFSA-N; synonyms 2-Acetamido-2,6-dideoxy-D-glucose; KEGG C15481
Bacitracin A (cpd11170): formula C66H103N17O16S, charge 0, mass 1421.0; SMILES CC[C@H](C)[C@H]([NH3+])C1=N[C@H](C(=O)N[C@@H](CC(C)C)C(=O)N[C@H](CCC(=O)[O-])C(=O)N[C@H](C(=O)N[C@H]2CCCCNC(=O)[C@H](CC(N)=O)NC(=O)[C@@H](CC(=O)[O-])NC(=O)[C@H](Cc3cnc[nH]3)NC(=O)[C@@H](Cc3ccccc3)NC(=O)[C@H]([C@@H](C)CC)NC(=O)[C@@H](CCC[NH3+])NC2=O)[C@@H](C)CC)CS1; InChIKey CLKOFPXJLQSYAH-ABRJDSQDSA-N; KEGG C15482; ChEBI 184381; reaction: 12 ATP + L-Glutamate + L-Lysine + L-Aspartate + Ornithine + L-Phenylalanine + L-Cysteine + L-Leucine + L-Histidine + L-Asparagine + 3 L-Isoleucine => H2O + 12 PPi + 12 AMP + 12 H+ + Bacitracin A (rxn56737)